21 reactions in ModelSEED biochemistry, ordered through shared intermediates.

1. rxn16426 | L-tryptophan,NADPH:oxygen oxidoreductase (N-hydroxylating) | NADPH + O2 + L-Tryptophan => H2O + NADP + N-Hydroxy-L-tryptophan | EC 1.14.13.125
2. rxn16427 | N-hydroxy-L-tryptophan,NADPH:oxygen oxidoreductase (N-hydroxylating) | NADPH + O2 + H+ + N-Hydroxy-L-tryptophan => H2O + NADP + N,N-Dihydroxy-L-tryptophan | EC 1.14.13.125
3. rxn16428 | R09585 | H+ + N,N-Dihydroxy-L-tryptophan => H2O + CO2 + 3-Indoleacetaldoxime | EC 1.14.13.125
4. rxn44639 | unnamed reaction | O2 + 3-Indoleacetaldoxime + Reduced flavin <=> H2O + H+ + Flavin + indole-3-acetonitrile oxide
5. rxn21795 | RXN-11413.c | NADPH + H+ + indole-3-acetonitrile oxide => H2O + NADP + (Z)-3-indoleacetaldoxime
6. rxn46851 | tryptophan N-hydroxylase | O2 + L-Tryptophan + Reduced flavin <=> H2O + 2 H+ + Flavin + N-Hydroxy-L-tryptophan
7. rxn40526 | tryptophan N-hydroxylase | O2 + N-Hydroxy-L-tryptophan + Reduced flavin <=> H2O + H+ + Flavin + N,N-Dihydroxy-L-tryptophan
8. rxn11701 | UDP-glucose:N-hydroxy-2-phenylethanethioamide S-beta-D-glucosyltransferase | UDP-glucose + Indolylmethylthiohydroximate <=> UDP + Indolylmethyl-desulfoglucosinolate | EC 2.4.1.195
9. rxn11704 | R08167 | 3-phosphoadenylylsulfate + Indolylmethyl-desulfoglucosinolate <=> Adenosine 3-5-bisphosphate + H+ + Glucobrassicin | EC 2.8.2.-
10. rxn23774 | RXN-2161.c | Glucobrassicin => Neoglucobrassicin
11. rxn21810 | RXN-11421.c | GSH + indole-3-acetonitrile oxide => H2O + indole-3-acetohydroximoyl-glutathione
12. rxn21818 | RXN-11429.c | H2O + indole-3-acetohydroximoyl-glutathione <=> L-Glutamate + indole-3-acetohydroximoyl-cysteinylglycine | dG'0 -3.6 +/- 0.7 kcal/mol (eQuilibrator)
13. rxn21826 | RXN-11437.c | H2O + indole-3-acetohydroximoyl-cysteinylglycine <=> H+ + L-Serylglycine + Indolylmethylthiohydroximate
14. rxn23705 | RXN-1442.c | Indolylmethylthiohydroximate + UDP-GLUCOSE <=> UDP + Indolylmethyl-desulfoglucosinolate | EC 2.4.1.195
15. rxn23775 | RXN-2162.c | 4-Hydroxyglucobrassicin => Glucobrassicin
16. rxn40669 | unnamed reaction | O2 + Glucobrassicin + Reduced flavin <=> H2O + H+ + 4-Hydroxyglucobrassicin + Flavin | EC 1.14.13.M51
17. rxn23776 | RXN-2163.c | 4-Hydroxyglucobrassicin => 4-Methoxyglucobrassicin
18. rxn41115 | unnamed reaction | H2O + indole-3-acetohydroximoyl-cysteinylglycine <=> Glycine + S-(Indolylmethylthiohydroximoyl)-L-cysteine | dG'0 -2.4 +/- 0.6 kcal/mol (eQuilibrator)
19. rxn42934 | unnamed reaction | S-Adenosyl-L-methionine + 4-Hydroxyglucobrassicin => S-Adenosyl-homocysteine + H+ + 4-Methoxyglucobrassicin
20. rxn45715 | unnamed reaction | O2 + Glucobrassicin + Reduced flavin <=> H2O + H+ + Flavin + 1-hydroxyglucobrassicin
21. rxn48396 | unnamed reaction | S-Adenosyl-L-methionine + 1-hydroxyglucobrassicin <=> S-Adenosyl-homocysteine + H+ + Neoglucobrassicin

Name of this MetaCyc pathway: glucosinolate biosynthesis from tryptophan
Classes: Glucosinolate Biosynthesis; Nitrogen-Containing Glucoside Biosynthesis; Nitrogen-Containing Secondary Compound Biosynthesis; Secondary Metabolite Biosynthesis